# NEK7
Organism: Homo sapiens
Identifier: Q8TDX7
Protein name: Serine/threonine-protein kinase Nek7

Regulation collected from pathway and interaction resources:
NEK9 (Serine/threonine-protein kinase Nek9) activates NEK7 [HINT, HPRD, HPRD-phos, PhosphoNetworks, PhosphoPoint, PhosphoSite, REACH, SIGNOR, Sparser, dbPTM, iPTMnet, phosphoELM; PMID 12840024, 20562859, 32707033, 33961781, 18452278, 18691976, 32294979, 19369195]
PLK4 (Serine/threonine-protein kinase PLK4) acts on NEK7 [PhosphoSite, REACH, Sparser; PMID 31762063, 33777739]
AR (Androgen receptor) regulates transcription of NEK7 [HTRIdb; PMID 20610535]
FOXP3 (Forkhead box protein P3) regulates transcription of NEK7 [HTRIdb; PMID 20554955]
RUNX1 (Runt-related transcription factor 1) regulates transcription of NEK7 [PAZAR, ReMap, DoRothEA confidence B; PMID 20019798]
hsa-miR-372-5p targets the mRNA of NEK7 [miRTarBase; PMID 34080953]
Phosphorylation at Ser195 by NEK9 [HPRD, KEA, PhosphoNetworks, PhosphoSite, REACH, SIGNOR, Sparser, dbPTM, phosphoELM; PMID 12840024, 18452278, 18691976, 32294979, 19369195]
Phosphorylation at Ser204 by PLK4 [PhosphoSite, REACH, Sparser; PMID 33777739]
Binding partners, no direction known: NEK6 [HINT, IntAct, SPIKE; PMID 17353931, 32707033, 33961781, 17145710]

Intercellular roles and location: intracellular, receptor